monovalent cation/hydrogen antiporter
KEGG ortholog K24163
Symbol: nhaK

Functional classification
  KEGG Orthology (KO) > Brite Hierarchies > Protein families: signaling and cellular processes > Transporters
  Transporters > Other transporters > Electrochemical potential-driven transporters

Genes in model organisms
  Escherichia coli K-12 MG1655: yjcE
  Bacillus subtilis subsp. subtilis 168: nhaK
  Mycobacterium tuberculosis H37Rv: yjcE
  Pseudomonas aeruginosa PAO1: PA3660

Cross-references
  COG: COG0025
  GO: 0005451
  TC: 2.A.36.3

References
  Verkhovskaya ML et al. Deletion of one of two Escherichia coli genes encoding putative Na+/H+ exchangers (ycgO) perturbs cytoplasmic alkali cation balance at low osmolarity. Microbiology 147:3005-13 (2001) doi:10.1099/00221287-147-11-3005
  Fujisawa M et al. NhaK, a novel monovalent cation/H+ antiporter of Bacillus subtilis. Arch Microbiol 183:411-20 (2005) doi:10.1007/s00203-005-0011-6
